Type: complex
Organism: Homo sapiens

Targets:
1. [this complex] up-regulates the quantity of dolichyl beta-D-mannosyl phosphate (small molecule) by chemical modification. PMID 10835346

Regulator: DPM complex
Identifier: SIGNOR-C289
Members: DPM1, DPM2, DPM3